MNXR202165: reaction in the MetaNetX namespace

Reaction: hexadecanoyl-CoA + 2-(9Z-octadecenoyl)-sn-glycero-3-phosphocholine = 1-hexadecanoyl-2-(9Z-octadecenoyl)-sn-glycero-3-phosphocholine + CoA
Mass and charge balanced.

The same reaction in each source database:
- Rhea 74811: 2-(9Z-octadecenoyl)-sn-glycero-3-phosphocholine + hexadecanoyl-CoA = 1-hexadecanoyl-2-(9Z-octadecenoyl)-sn-glycero-3-phosphocholine + CoA
